MNXR154671: Amylose synthase

Reaction: Amylose + ADP = ADP-alpha-D-glucose
Not balanced or not checked.
Compounds:
- Amylose (MNXM1092566; biggM:amylose)
- ADP (MNXM40333; chebi:456216), C10H12N5O10P2, charge -3, SMILES NC1=NC=NC2=C1N=CN2[C@@H]1O[C@H](COP(=O)([O-])OP(=O)([O-])[O-])[C@@H](O)[C@H]1O
- ADP-alpha-D-glucose (MNXM1105977; chebi:57498), C16H23N5O15P2, charge -2, SMILES NC1=NC=NC2=C1N=CN2[C@@H]1O[C@H](COP(=O)([O-])OP(=O)([O-])O[C@H]2O[C@H](CO)[C@@H](O)[C@H](O)[C@H]2O)[C@@H](O)[C@H]1O

The same reaction in each source database:
- BiGG AMYLS (Amylose synthase): ADP C10H12N5O10P2 + H+ + Amylose = ADPglucose C16H23N5O15P2
